MNXR193673: reaction in the MetaNetX namespace

Reaction: prestrychnine = strychnine + 2 H2O
Mass and charge balanced.
Compounds:
- prestrychnine (MNXM1132733; metacycM:CPD-24092), C21H27N2O4, charge 1, SMILES O=C(O)CC(O)[C@@H]1[C@H]2C[C@@H]3[NH+](CC[C@@]34C3=CC=CC=C3N[C@@H]14)C/C2=C/CO
- strychnine (MNXM12963; chebi:90700), C21H23N2O2, charge 1, SMILES O=C1C[C@@H]2OCC=C3C[NH+]4CC[C@]56C7=CC=CC=C7N1[C@H]5[C@H]2[C@H]3C[C@H]46
- H2O (WATER; mnx:WATER), H2O, charge 0, SMILES [H]O[H]

The same reaction in each source database:
- MetaCyc RXN-22117: prestrychnine => strychnine + 2 H2O
